Possible Homo sapiens genes, matched automatically to the figure's text: RCAN2, RCAN3, FHL2, CHP1, CHP2, RCAN1

Caption: Illustration of negative regulators of CaN-NFAT signaling pathway in cardiac hypertrophy. ? indicates genes with no known evidence for their impact on hypertrophy.
Paper: A Positive Role for a Negative Calcineurin Regulator in Cardiac Hypertrophy. Chen Gao, et al. Hypertension. 2016 May;67(5):841-842. PMC4862578, Figure 1
Pathway figure: Illustration of negative regulators of CaN-NFAT signaling pathway in cardiac hypertrophy
